# GCDH, glutaryl-CoA dehydrogenase (Homo sapiens)

Lipid-related gene in the LIPID MAPS Proteome Database (LMP000751). Gene ID 2639. UniProt Q92947.

Synonyms: ACAD5; GCD
Alternate names: glutaryl-CoA dehydrogenase, mitochondrial; glutaryl-Coenzyme A dehydrogenase
Map Location: 19p13.2
EC Number: 1.3.8.6
Summary: The protein encoded by this gene belongs to the acyl-CoA dehydrogenase family. It catalyzes the oxidative decarboxylation of glutaryl-CoA to crotonyl-CoA and CO(2) in the degradative pathway of L-lysine, L-hydroxylysine, and L-tryptophan metabolism. It uses electron transfer flavoprotein as its electron acceptor. The enzyme exists in the mitochondrial matrix as a homotetramer of 45-kD subunits. Mutations in this gene result in the metabolic disorder glutaric aciduria type 1, which is also known as glutaric acidemia type I. Alternative splicing of this gene results in multiple transcript variants. A related pseudogene has been identified on chromosome 12. [provided by RefSeq, Mar 2013]
Biophysicochemical Properties: Kinetic parameters: KM=4.7 uM for glutaryl-CoA (at pH 6.5) ; KM=5.5 uM for glutaryl-CoA (at pH 7.5) ; KM=8.1 uM for glutaryl-CoA (at pH 7.6) ; KM=34.0 uM for glutaryl-CoA (at pH 8.5) ; Note=Release of crotonyl-CoA product from the enzyme is the rate-determining step in its steady-state turnover.;
Catalytic Activity: Glutaryl-CoA + electron-transfer flavoprotein = crotonyl-CoA + CO(2) + reduced electron-transfer flavoprotein.
Cofactor: Name=FAD; Xref=ChEBI
Disease: Glutaric aciduria 1 (GA1) [MIM
Enzyme Regulation: Strongly inhibited by MCPA-CoA, a metabolite of hypoglycin which is present in unripened fruit of the ackee tree.
Function: Catalyzes the oxidative decarboxylation of glutaryl-CoA to crotonyl-CoA and CO(2) in the degradative pathway of L-lysine, L-hydroxylysine, and L-tryptophan metabolism. It uses electron transfer flavoprotein as its electron acceptor. Isoform Short is inactive. {ECO
Pathway: Amino-acid metabolism; lysine degradation.
Pathway: Amino-acid metabolism; tryptophan metabolism.
Similarity: Belongs to the acyl-CoA dehydrogenase family.
Subcellular Location: Mitochondrion matrix.
Subunit: Homotetramer. {ECO
Tissue Specificity: Isoform 1 and isoform 2 are expressed in fibroblasts and liver.
BioCyc pathways: glutaryl-CoA degradation
Reactome pathways: Lysine catabolism
GO function: fatty-acyl-CoA binding (IEA); flavin adenine dinucleotide binding (IEA); glutaryl-CoA dehydrogenase activity (EXP)
GO process: cellular nitrogen compound metabolic process (TAS); fatty acid oxidation (IEA); fatty-acyl-CoA biosynthetic process (IEA); lysine catabolic process (TAS); small molecule metabolic process (TAS); tryptophan metabolic process (IEA)
GO component: mitochondrial inner membrane (IEA); mitochondrial matrix (TAS); mitochondrion (IDA)
Domains: Acyl-CoA dehydrogenase, conserved site; Acyl-CoA dehydrogenase/oxidase C-terminal; Acyl-CoA dehydrogenase/oxidase, N-terminal; Acyl-CoA dehydrogenase/oxidase, N-terminal and middle domain; Acyl-CoA oxidase/dehydrogenase, central domain